Il2ra: innate immunity interactions
Curated in InnateDB. Organism: Mus musculus.

Batf interacts with Il2ra (physical association; Il2ra dna). chromatin immunoprecipitation assay, CD8-positive, alpha-beta T cell, spleen, PMID 24584090
Complex of 3 interactors (physical interaction; Il2ra dna). chromatin immunoprecipitation assays, spleen, PMID 14660657
Crebbp physically interacts with Il2ra (physical interaction; Il2ra dna). chromatin immunoprecipitation assays, spleen, PMID 14660657
IL2 interacts with Il2ra (physical association). surface plasmon resonance, PMID 8580082; competition binding, fibroblast, kidney, PMID 8894436
Il2ra interacts with Ehmt2 (physical association; Il2ra dna). chromatin immunoprecipitation assay, T cell, spleen, PMID 24120360
Il2ra interacts with Hdac2 (physical association; Il2ra dna). chromatin immunoprecipitation assay, T cell, spleen, PMID 24120360
Il2ra interacts with Il2 (physical association). competition binding, pro-B cell, peripheral blood, PMID 8894436; surface plasmon resonance, PMID 8580082
Il2ra interacts with Prdm1 (physical association; Il2ra dna). chromatin immunoprecipitation assay, T cell, spleen, PMID 24120360
Irf4 interacts with Il2ra (physical association; Il2ra dna). chromatin immunoprecipitation assay, CD8-positive, alpha-beta T cell, spleen, PMID 24584090
Jun interacts with Il2ra (physical association; Il2ra dna). chromatin immunoprecipitation assay, CD8-positive, alpha-beta T cell, spleen, PMID 24584090
Junb interacts with Il2ra (physical association; Il2ra dna). chromatin immunoprecipitation assay, CD8-positive, alpha-beta T cell, spleen, PMID 24584090
Jund interacts with Il2ra (physical association; Il2ra dna). chromatin immunoprecipitation assay, CD8-positive, alpha-beta T cell, spleen, PMID 24584090
Stat4 interacts with Il2ra (transcriptional regulation; Il2ra dna). chromatin immunoprecipitation array, CD4-positive helper T cell, PMID 19710469